Organism: Homo sapiens

Regulation collected from pathway and interaction resources:
1. FAM20C (Extracellular serine/threonine protein kinase FAM20C) activates [this gene product] [SIGNOR; PMID 32422653]

Intercellular roles and location: intracellular, plasma membrane

Target: SDF4
Identifier: Q9BRK5
Protein name: 45 kDa calcium-binding protein